SRP9: innate immunity interactions
Curated in InnateDB. Organism: Homo sapiens.

BMI1 interacts with SRP9 (physical association). coimmunoprecipitation, epithelial cell, prostate gland, PMID 24457600; affinity chromatography technology, PMID 24457600